A KEGG ortholog group

## Pathways
  EGFR tyrosine kinase inhibitor resistance (map01521)
  Endocrine resistance (map01522)
  Platinum drug resistance (map01524)
  MAPK signaling pathway (map04010)
  ErbB signaling pathway (map04012)
  Calcium signaling pathway (map04020)
  HIF-1 signaling pathway (map04066)
  PI3K-Akt signaling pathway (map04151)
  Focal adhesion (map04510)
  Integrin signaling (map04518)
  Cadherin signaling (map04519)
  Adherens junction (map04520)
  Tight junction (map04530)
  Pathways in cancer (map05200)
  Proteoglycans in cancer (map05205)
  MicroRNAs in cancer (map05206)
  Pancreatic cancer (map05212)
  Endometrial cancer (map05213)
  Prostate cancer (map05215)
  Bladder cancer (map05219)
  Non-small cell lung cancer (map05223)
  Breast cancer (map05224)
  Gastric cancer (map05226)
  Central carbon metabolism in cancer (map05230)

## Diseases
  Gastric cancer (H00018)
  Pancreatic cancer (H00019)
  Bladder cancer (H00022)
  Endometrial cancer (H00026)
  Ovarian cancer (H00027)
  Choriocarcinoma (H00028)
  Cervical cancer (H00030)
  Breast cancer (H00031)
  Glioma (H00042)
  Cholangiocarcinoma (H00046)
  Salivary gland cancer (H01508)
  Fallopian tube cancer (H01554)

## Functional classification
  KEGG Orthology (KO) > Brite Hierarchies > Protein families: metabolism > Protein kinases
  KEGG Orthology (KO) > Brite Hierarchies > Protein families: signaling and cellular processes > Exosome
  KEGG Orthology (KO) > Brite Hierarchies > Protein families: signaling and cellular processes > CD molecules
  Enzymes > 2. Transferases > 2.7  Transferring phosphorus-containing groups > 2.7.10  Protein-tyrosine kinases > 2.7.10.1  receptor protein-tyrosine kinase
  Protein kinases > Receptor tyrosine kinases (RTK) > EGFR family [OT]
  Exosome > Exosomal proteins > Exosomal proteins of breast cancer cells
  CD molecules > Proteins

This ortholog is receptor tyrosine-protein kinase erbB-2.
KEGG ortholog K05083
Symbol: ERBB2, HER2, CD340
EC: 2.7.10.1

## Genes in model organisms
  Homo sapiens (human): ERBB2
  Mus musculus (house mouse): Erbb2
  Rattus norvegicus (rat): Erbb2
  Danio rerio (zebrafish): erbb2

## References
  Yamamoto T et al. Similarity of protein encoded by the human c-erb-B-2 gene to epidermal growth factor receptor. Nature 319:230-4 (1986) PMID:3003577
